Organism: Myocastor coypus (Coypu) (Mus coypus)

Member: Pancreatic lipase-related protein 2, gene PNLIPRP2, UniProt Q64424, EC 3.1.1.26, 3.1.1.3
  a triacylglycerol + H2O => a diacylglycerol + a fatty acid + H(+) [RHEA:12044] PMID:8130186
  a 1,2-diacyl-3-O-(beta-D-galactosyl)-sn-glycerol + 2 H2O => 3-beta-D-galactosyl-sn-glycerol + 2 a fatty acid + 2 H(+) [RHEA:13189]
  1,2,3-tri-(9Z-octadecenoyl)-glycerol + H2O => di-(9Z)-octadecenoylglycerol + (9Z)-octadecenoate + H(+) [RHEA:38575]
  di-(9Z)-octadecenoylglycerol + H2O => (9Z-octadecenoyl)-glycerol + (9Z)-octadecenoate + H(+) [RHEA:47868]
  (9Z-octadecenoyl)-glycerol + H2O => glycerol + (9Z)-octadecenoate + H(+) [RHEA:39955]
  1-(9Z-octadecenoyl)-glycerol + H2O => glycerol + (9Z)-octadecenoate + H(+) [RHEA:38487]
  1,2,3-tripropanoylglycerol + H2O => dipropanoylglycerol + propanoate + H(+) [RHEA:48024]
  1,2,3-tributanoylglycerol + H2O => dibutanoylglycerol + butanoate + H(+) [RHEA:40475] PMID:8130186
  1,2,3-trioctanoylglycerol + H2O => dioctanoylglycerol + octanoate + H(+) [RHEA:47864]
  1,2-didecanoylglycerol + H2O => decanoylglycerol + decanoate + H(+) [RHEA:48596]
  long chain 1,2-diacyl-3-O-beta-D-galactosyl-sn-glycerol + H2O => long chain acyl-3-O-beta-D-galactosyl-sn-glycerol + a fatty acid + H(+) [RHEA:48700]
  1,2-dioctanoyl-3-O-beta-D-galactosyl-sn-glycerol + H2O => octanoyl-3-(beta-D-galactosyl)-sn-glycerol + octanoate + H(+) [RHEA:48696]
  1,2-didodecanoyl-3-beta-D-galactosyl-sn-glycerol + H2O => dodecanoyl-3-beta-D-galactosyl-sn-glycerol + dodecanoate + H(+) [RHEA:48540]
  1-beta-D-galactosyl-2,3-didodecanoyl-sn-glycerol + H2O => 1-beta-D-galactosyl-dodecanoyl-sn-glycerol + dodecanoate + H(+) [RHEA:48536]
  a 1,2-diacyl-3-O-[alpha-D-galactosyl-(1->6)-beta-D-galactosyl]-sn-glycerol + H2O => acyl-3-O-[alpha-D-galactosyl-(1->6)-beta-D-galactosyl]-sn-glycerol + a fatty acid + H(+) [RHEA:48372]
  long chain 1,2-diacyl-3-O-[alpha-D-galactosyl-(1->6)-beta-D-galactosyl]-sn-glycerol + H2O => long chain acyl-3-O-[alpha-D-galactosyl-(1->6)-beta-D-galactosyl]-sn-glycerol + a fatty acid + H(+) [RHEA:48708]
  1,2-dioctanoyl-3-O-[alpha-D-galactosyl-(1->6)-beta-D-galactosyl]-sn-glycerol + H2O => octanoyl-3-O-[alpha-D-galactosyl-(1->6)-beta-D-galactosyl]-sn-glycerol + octanoate + H(+) [RHEA:48692]
  1,2-didodecanoyl-3-O-[alpha-D-galactosyl-(1->6)-beta-D-galactosyl]-sn-glycerol + H2O => dodecanoyl-3-O-[alpha-D-galactosyl-(1->6)-beta-D-galactosyl]-sn-glycerol + dodecanoate + H(+) [RHEA:48516]
  a 1,2-diacyl-sn-glycero-3-phosphocholine + H2O => a monoacyl-sn-glycero-3-phosphocholine + a fatty acid + H(+) [RHEA:44664] PMID:8130186
  Regulation: Triacylglycerol lipase activity is inhibited by increasing bile salts concentrations and not reactivated by CLPS.
  Location: Secreted. Zymogen granule membrane; Peripheral membrane protein. Cell projection, neuron projection
  Function: Lipase that primarily hydrolyzes triglycerides and galactosylglycerides (PubMed:8130186). In neonates, may play a major role in pancreatic digestion of dietary fats such as milk fat globules enriched in long-chain triglycerides (By similarity). Hydrolyzes short-, medium- and long-chain fatty acyls in triglycerides without apparent positional specificity (By similarity). Can completely deacylate triacylglycerols (By similarity). When the liver matures and bile salt synthesis increases, likely functions mainly as a galactolipase and monoacylglycerol lipase. Hydrolyzes monogalactosyldiglycerols (MGDG) and digalactosyldiacylglycerols (DGDG) present in a plant-based diet, releasing long-chain polyunsaturated fatty acids (By similarity). Hydrolyzes medium- and long-chain fatty acyls in galactolipids. May act together with LIPF to hydrolyze partially digested triglycerides (By similarity). Hydrolyzes long-chain monoglycerides with high efficiency (By similarity). In cytotoxic T cells, contributes to perforin-dependent cell lysis, but is unlikely to mediate direct cytotoxicity (By similarity). Also has low phospholipase activity (PubMed:8130186). In neurons, required for the localization of the phospholipid 1-oleoyl-2-palmitoyl-PC (OPPC) to neurite tips through acyl chain remodeling of membrane phospholipids (By similarity). The resulting OPPC-rich lipid membrane domain recruits the t-SNARE protein STX4 by selectively interacting with the STX4 transmembrane domain and this promotes surface expression of the dopamine transporter SLC6A3/DAT at neurite tips by facilitating fusion of SLC6A3-containing transport vesicles with the plasma membrane (By similarity).
  Evidence for the pathway: by similarity

Pathway: Glycolipid metabolism in Myocastor coypus (Coypu) (Mus coypus).
